Pathway figure: FOXO1 activity by periodontal microbiota in gingival epithelial cells
Paper: The Roles of FOXO1 in Periodontal Homeostasis and Disease. Liang Ren, et al. J Immunol Res. 2021;2021:5557095. PMC8026307, Figure 2
Possible Homo sapiens genes, matched automatically to the figure's text: TAB2, NLK, FOXO1, ZEB2, SOD2, CAT, PRDX3, TLR2, TRADD, BID

Caption: Regulation of FOXO1 activity by periodontal microbiota in gingival epithelial cells. FOXO1 (S256) can be dephosphorylated by P. gingivalis via ROS-JNK, promoting the nuclear localization of FOXO1. In the nucleus, FOXO1 mediates gene expression related to antimicrobial, antiapoptosis (Bcl-6), antioxidant response (Cat, Sod2, and Prdx3), proapoptosis (BID, TRADD), anti-inflammation (TLR-2 and TLR4), and epithelial barrier function. FOXO1 (S329) can also be dephosphorylated during P. gingivalis infection, resulting in the activation of ZEB2, and this process can be inhibited by the negative role of TAK1-NLK pathway, which is activated by S. gordonii.
